Type: synthetic organic

Targets:
- Janus kinase 1 [JAK1] (inhibitor, inhibition; pIC50 8.0; human; PMID 28352114)
- Janus kinase 2 [JAK2] (inhibitor, inhibition; pIC50 7.0-8.0; human)

Ligand: WXFL10203614